MNXR161572: Phospholipid: diacylglycerol acyltransferase (18:2(9Z,12Z)/16:0/16:1(9Z))

Reaction: 1,2-Diacyl-sn-glycerol(18:2(9Z,12Z)/16:0) + Phosphatidylethanolamine(16:0/16:1(9Z)) = Triacylglycerol (18:2(9Z,12Z)/16:0/16:1(9Z)) + 1-hexadecanoyl-sn-glycero-3-phosphoethanolamine
Not balanced or not checked.
Compounds:
- 1,2-Diacyl-sn-glycerol(18:2(9Z,12Z)/16:0) (MNXM1091552; biggM:12dgr182n6160)
- Phosphatidylethanolamine(16:0/16:1(9Z)) (MNXM1093846; biggM:pe1601619Z)
- Triacylglycerol (18:2(9Z,12Z)/16:0/16:1(9Z)) (MNXM1094222; biggM:tag182n61601619Z)
- 1-hexadecanoyl-sn-glycero-3-phosphoethanolamine (MNXM32511; chebi:73004), C21H44NO7P, charge 0, SMILES CCCCCCCCCCCCCCCC(=O)OC[C@@H](O)COP(=O)([O-])OCC[NH3+]

The same reaction in each source database:
- BiGG PLDAGAT_LNA_PALM_HDE_PE_10_c (Phospholipid: diacylglycerol acyltransferase (18:2(9Z,12Z)/16:0/16:1(9Z))): 1-Acyl-sn-glycero-3-phosphoethanolamine (n-C16:0) + Triacylglycerol (18:2(9Z,12Z)/16:0/16:1(9Z)) = 1,2-Diacyl-sn-glycerol(18:2(9Z,12Z)/16:0) + Phosphatidylethanolamine(16:0/16:1(9Z))
